# N4x-N5x:*-*:C8x+C8x-C8x+C8x; N5x-N4y:*-P1b:C8x+C8y-C8x+C8y
KEGG reaction class RC03206 (atom-type changes at the reaction centre, the different atoms and the matched atoms)

Substrate-product pairs:
* Protein histidine / Protein N(pi)-phospho-L-histidine

Reactions:
* Sucrose + Protein N(pi)-phospho-L-histidine <=> Sucrose 6-phosphate + Protein histidine (R00811)
* ATP + Protein histidine <=> ADP + Protein N(pi)-phospho-L-histidine (R02625)
* Phosphoenolpyruvate + Protein histidine <=> Pyruvate + Protein N(pi)-phospho-L-histidine (R02628)
* Protein N(pi)-phospho-L-histidine + D-Mannose <=> Protein histidine + D-Mannose 6-phosphate (R02630)
* Protein N(pi)-phospho-L-histidine + D-Glucosamine <=> Protein histidine + D-Glucosamine 6-phosphate (R02631)
* Protein N(pi)-phospho-L-histidine + Mannitol <=> Protein histidine + D-Mannitol 1-phosphate (R02704)
* Protein N(pi)-phospho-L-histidine + D-Glucose <=> Protein histidine + alpha-D-Glucose 6-phosphate (R02738)
* alpha,alpha-Trehalose + Protein N(pi)-phospho-L-histidine <=> alpha,alpha'-Trehalose 6-phosphate + Protein histidine (R02780)
* Protein N(pi)-phospho-L-histidine + Sugar <=> Protein histidine + Sugar phosphate (R03076)
* Protein N(pi)-phospho-L-histidine + D-Fructose <=> Protein histidine + D-Fructose 1-phosphate (R03232)
* Protein N(pi)-phospho-L-histidine + L-Sorbose <=> Protein histidine + Sorbose 1-phosphate (R04076)
* Protein N(pi)-phospho-L-histidine + Maltose <=> Protein histidine + Maltose 6'-phosphate (R04111)
* Protein N(pi)-phospho-L-histidine + Lactose <=> Protein histidine + Lactose 6'-phosphate (R04393)
* Protein N(pi)-phospho-L-histidine + Salicin <=> Protein histidine + Salicin 6-phosphate (R04394)
* Protein N(pi)-phospho-L-histidine + Arbutin <=> Protein histidine + Arbutin 6-phosphate (R05132)
* Protein N(pi)-phospho-L-histidine + N-Acetyl-D-glucosamine <=> Protein histidine + N-Acetyl-D-glucosamine 6-phosphate (R05199)
* Galactitol + Protein N(pi)-phospho-L-histidine <=> Galactitol 1-phosphate + Protein histidine (R05570)
* Protein N(pi)-phospho-L-histidine + D-Sorbitol <=> Protein histidine + Sorbitol 6-phosphate (R05820)
* Protein N(pi)-phospho-L-histidine + Ascorbate <=> Protein histidine + L-Ascorbate 6-phosphate (R07671)
* D-Galactosamine + Protein N(pi)-phospho-L-histidine <=> D-Galactosamine 6-phosphate + Protein histidine (R08367)
* N-Acetylmuramate + Protein N(pi)-phospho-L-histidine <=> N-Acetylmuramic acid 6-phosphate + Protein histidine (R08559)
* 2-Amino-2-deoxy-D-gluconate + Protein N(pi)-phospho-L-histidine <=> D-Glucosaminate-6-phosphate + Protein histidine (R10407)
* Protein N(pi)-phospho-L-histidine + 2-O-(alpha-D-Mannosyl)-D-glycerate <=> Protein histidine + 2-O-(6-Phospho-alpha-mannosyl)-D-glycerate (R11169)
* Protein N(pi)-phospho-L-histidine + Chitobiose <=> Protein histidine + N,N'-Diacetylchitobiose 6'-phosphate (R11170)
* Protein N(pi)-phospho-L-histidine + D-Galactose <=> Protein histidine + D-Galactose 6-phosphate (R11171)
* Protein N(pi)-phospho-L-histidine + Cellobiose <=> Protein histidine + 6-Phospho-beta-D-glucosyl-(1,4)-D-glucose (R11172)
* Protein N(pi)-phospho-L-histidine + H2O <=> Protein histidine + Orthophosphate (R11258)

Orthologs:
* N-acetylgalactosamine PTS system EIIA component [EC:2.7.1.-] (K02744)
* alpha-glucoside PTS system EIICB component [EC:2.7.1.208 2.7.1.-] (K02750)
* beta-glucoside (arbutin/salicin/cellobiose) PTS system EIICB component [EC:2.7.1.-] (K02753)
* cellobiose PTS system EIIA component [EC:2.7.1.196 2.7.1.205] (K02759)
* cellobiose PTS system EIIB component [EC:2.7.1.196 2.7.1.205] (K02760)
* cellobiose PTS system EIIC component (K02761)
* D-glucosamine PTS system EIICBA component [EC:2.7.1.-] (K02765)
* fructose PTS system EIIA component [EC:2.7.1.202] (K02768)
* fructose PTS system EIIB component [EC:2.7.1.202] (K02769)
* fructose PTS system EIIBC or EIIC component [EC:2.7.1.202] (K02770)
* fructose PTS system EIID component (K02771)
* galactitol PTS system EIIA component [EC:2.7.1.200] (K02773)
* galactitol PTS system EIIB component [EC:2.7.1.200] (K02774)
* galactitol PTS system EIIC component (K02775)
* sugar PTS system EIIA component [EC:2.7.1.-] (K02777)
* glucose PTS system EIIB component [EC:2.7.1.199] (K02778)
* glucose PTS system EIICB or EIICBA component [EC:2.7.1.199] (K02779)
* glucitol/sorbitol PTS system EIIA component [EC:2.7.1.198] (K02781)
* glucitol/sorbitol PTS system EIIB component [EC:2.7.1.198] (K02782)
* glucitol/sorbitol PTS system EIIC component (K02783)
* lactose PTS system EIIA component [EC:2.7.1.207] (K02786)
* lactose PTS system EIICB component [EC:2.7.1.207] (K02788)
* maltose/glucose PTS system EIICB component [EC:2.7.1.199 2.7.1.208] (K02791)
* mannose PTS system EIIA component [EC:2.7.1.191] (K02793)
* mannose PTS system EIIAB component [EC:2.7.1.191] (K02794)
* mannose PTS system EIIC component (K02795)
* mannose PTS system EIID component (K02796)
* mannitol PTS system EIIA component [EC:2.7.1.197] (K02798)
* mannitol PTS system EIICBA or EIICB component [EC:2.7.1.197] (K02800)
* N-acetylglucosamine PTS system EIICBA or EIICB component [EC:2.7.1.193] (K02804)
* sucrose PTS system EIIBCA or EIIBC component [EC:2.7.1.211] (K02810)
* sorbose PTS system EIIA component [EC:2.7.1.206] (K02812)
* sorbose PTS system EIIB component [EC:2.7.1.206] (K02813)
* sorbose PTS system EIIC component (K02814)
* sorbose PTS system EIID component (K02815)
* trehalose PTS system EIIBC or EIIBCA component [EC:2.7.1.201] (K02819)
* ascorbate PTS system EIIA or EIIAB component [EC:2.7.1.194] (K02821)
* ascorbate PTS system EIIB component [EC:2.7.1.194] (K02822)
* ascorbate PTS system EIIC component (K03475)
* galactosamine PTS system EIIB component [EC:2.7.1.-] (K10984)
* galactosamine PTS system EIIC component (K10985)
* galactosamine PTS system EIID component (K10986)
* N-acetylmuramic acid PTS system EIICB component [EC:2.7.1.192] (K11192)
* fructose PTS system EIIA component [EC:2.7.1.202] (K11194)
* fructose PTS system EIIB component [EC:2.7.1.202] (K11195)
* fructose PTS system EIIC component (K11196)
* 2-O-A-mannosyl-D-glycerate PTS system EIIABC component [EC:2.7.1.195] (K11200)
* D-glucosaminate PTS system EIIA component [EC:2.7.1.203] (K17464)
* D-glucosaminate PTS system EIIB component [EC:2.7.1.203] (K17465)
* D-glucosaminate PTS system EIIC component (K17466)
* D-glucosaminate PTS system EIID component (K17467)
* maltose PTS system EIICB or EIICBA component [EC:2.7.1.208] (K20108)
* galactose PTS system EIIA component [EC:2.7.1.204] (K20112)
* galactose PTS system EIIB component [EC:2.7.1.204] (K20113)
* galactose PTS system EIIC component (K20114)
* glucose PTS system EIICBA or EIICB component [EC:2.7.1.199] (K20118)
* mannose PTS system EIIBCA component [EC:2.7.1.191] (K25814)
